EC 3.1.4.17: 3',5'-cyclic-nucleotide phosphodiesterase

Other names: cyclic AMP phosphodiesterase
Class: Hydrolases (EC 3.-.-.-) > Acting on ester bonds (EC 3.1.-.-) > Phosphoric diester hydrolases (EC 3.1.4.-)
Reaction catalysed:
- a nucleoside 3',5'-cyclic phosphate + H2O = a nucleoside 5'-phosphate + H(+)
Rhea reactions: a nucleoside 3',5'-cyclic phosphate + H2O = a nucleoside 5'-phosphate + H(+) (RHEA:14653); 3',5'-cyclic GMP + H2O = GMP + H(+) (RHEA:16957); 3',5'-cyclic AMP + H2O = AMP + H(+) (RHEA:25277); 3',5'-cyclic CMP + H2O = CMP + H(+) (RHEA:72675)
Comments:
- Acts on 3',5'-cyclic AMP, 3',5'-cyclic dAMP, 3',5'-cyclic IMP, 3',5'-cyclic GMP and 3',5'-cyclic CMP.
Cofactors recorded on its proteins: Mg(2+) (26), Zn(2+) (16), Mn(2+) (14), a divalent metal cation (8), Co(2+) (4), Fe(3+) (2), Fe(2+) (1)
Pathways recorded on its proteins:
- Purine metabolism; 3',5'-cyclic AMP degradation; AMP from 3',5'-cyclic AMP (3)
- Purine metabolism; 3',5'-cyclic GMP degradation; GMP from 3',5'-cyclic GMP (3)

Swiss-Prot proteins (43 in 16 organisms):
- Aliivibrio fischeri (Vibrio fischeri): cpdP (Q56686)
- Bos taurus (Bovine): PDE1A (P14100), PDE1B (Q01061), PDE2A (P14099), PRUNE1 (Q5E9Y6)
- Caenorhabditis elegans: pde-1 (O18696), pde-2 (P30645), pde-3 (Q8I0P7), pde-5 (P91119), pde-6 (Q9N2V9)
- Candida albicans (Yeast): PDE1 (P32782)
- Cricetulus griseus (Chinese hamster) (Cricetulus barabensis griseus): PDE1B1 (Q64395)
- Drosophila melanogaster (Fruit fly): Pde1c (B7YZV4)
- Helicobacter pylori (strain ATCC 700392 / 26695) (Campylobacter pylori): HP_1042 (O25683)
- Homo sapiens (Human): PDE10A (Q9Y233), PDE1A (P54750), PDE1B (Q01064), PDE1C (Q14123), PDE2A (O00408), PDE3A (Q14432), PDE3B (Q13370), PRUNE1 (Q86TP1)
- Mus musculus (Mouse): Pde10a (Q8CA95), Pde1a (Q61481), Pde1b (Q01065), Pde1c (Q64338), Pde2a (Q922S4), Pde3a (Q9Z0X4), Pde3b (Q61409), Prune1 (Q8BIW1)
- Mycobacterium tuberculosis (strain ATCC 25618 / H37Rv): Rv0805 (P9WP65)
- Mycobacterium tuberculosis (strain CDC 1551 / Oshkosh): icc (P9WP64)
- Nostoc sp. (strain PCC 7120 / SAG 25.82 / UTEX 2576): alr5338 (Q8YLG0)
- Rattus norvegicus (Rat): Pde10a (Q9QYJ6), Pde1b (Q01066), Pde1c (Q63421), Pde2a (Q01062), Pde3a (Q62865), Pde3b (Q63085), Prune1 (Q6AYG3)
- Saccharomyces cerevisiae (strain ATCC 204508 / S288c) (Baker's yeast): PDE1 (P22434)
- Schizosaccharomyces pombe (strain 972 / ATCC 24843) (Fission yeast): cgs2 (P36599)
- Yersinia pestis: cpdP (Q8ZD92)
